Organism: Rattus norvegicus
Source: PhosphoSitePlus regulatory sites

Modified sites with a known effect (1):
- T175 phosphorylation: VGDSLLEtSCGSPHY | domain Pkinase | function: intracellular localization; enzymatic activity, induced | note: activation of Sad kinases in the axon during development;  Sad kinases are required for the survival of cortical neurons | PMID 29698519

Protein: Brsk2 (BR serine/threonine kinase 2)
Protein type: EC 2.7.11.1; EC 2.7.11.26; KINASE; Kinase, protein; Protein kinase, CAMK; Protein kinase, Ser/Thr (non-receptor)
UniProt: D3ZML2
